Curated chemical-gene interactions, Comparative Toxicogenomics Database
Organism: Meleagris gallopavo

Interactions in context:
- Bromosuccinimide inhibits the reaction [[the compound co-treated with Copper Sulfate] results in increased hydrolysis of ALB protein] (PMID 34022193)
- [the compound co-treated with Copper Sulfate] results in increased hydrolysis of ALB protein (PMID 34022193)
- Zinc Sulfate inhibits the reaction [[the compound co-treated with Copper Sulfate] results in increased hydrolysis of ALB protein] (PMID 34022193)

Compound: hexyl 2,5-dichlorophenylphosphoroamidate (MeSH C066606)
